Possible Mus musculus genes, matched automatically to the figure's text: Foxm1, Hif1a, Fas, Fasl

Caption: Multifaceted protective mechanisms of HIF-1α in pulmonary epithelial cells. HIF-1α promotes vascular repair, egression of inflammatory injury, and alveolar type II epithelial cell proliferation by regulating the Foxm1 signaling pathway. HIF-1α promotes reduction of lung injury and anti-apoptotic protection in lung epithelial cells by regulating the Fas/FasL. HIF-1α alleviates alveolar epithelial cell injury by enhancing glycolytic activity and compensating for mitochondrial dysfunction. List of abbreviations: HIF-1α: Hypoxia Inducible Factor-1
Paper: HIF-1α: a bridge connecting sepsis and acute respiratory distress syndrome. Shi-Yan Liu, et al. Eur J Med Res. 2025;30(NA). PMC12399009, F2
Pathway figure: Multifaceted protective mechanisms of HIF-1A in pulmonary epithelial cells
